di-n-butyl-2,2-dichlorovinyl phosphate
Gallus gallus, Comparative Toxicogenomics Database, MeSH C053753

Di-n-butyl-2,2-dichlorovinyl phosphate results in decreased activity of protein:
- ACHE (PMID 2444671)
- PNPLA6 (PMID 2018554)

Interactions in context:
- di-n-butyl-2,2-dichlorovinyl phosphate results in increased phosphorylation of and results in decreased activity of PNPLA6 protein (PMID 2444671)
- Phenylmethylsulfonyl Fluoride inhibits the reaction [di-n-butyl-2,2-dichlorovinyl phosphate results in increased phosphorylation of PNPLA6 protein] (PMID 2444671)
